TPH1 (Homo sapiens): relations recorded in PhosphoSitePlus

TPH1 has its phosphorylation controlled by PRKACA [PMID 9334190, 27251275].